Design of probe AFG-1 inspired by the characteristic of the autophagic pathway
Visualizing Autophagic Flux during Endothelial Injury with a Pathway-Inspired Tandem-Reaction Based Fluorogenic Probe. Yu Lei, et al. Theranostics. 2019;9(19):5672-5680. PMC6735386, F1

Design of probe AFG-1 inspired by the characteristic of the autophagic pathway. In the initial stage of autophagy, the up-regulated ONOO- oxidizes the electron-rich aryl group (blue) into a quinone which is then cleaved following hydrolysis, yielding the daughter probe accompanied by a fluorescent switch-on response. As autophagy proceeds and autolysosomes form, the increased acidity in the microenvironment protonates the daughter probe, causing a further fluorescence enhancement.
